MNXR171810: reaction in the MetaNetX namespace

Reaction: (E)-caffeoyl-CoA (MNXM1369521) + H2O (WATER) = 3-hydroxy-3-(3,4-dihydroxyphenyl)propanoyl-CoA (MNXM748103)
Mass and charge balanced.
EC numbers: 4.2.1.101 (Transferred entry: 4.1.2.61)

The same reaction in each source database:
- MetaCyc RXN-19743: 3-(3,4-dihydroxyphenyl)-3-hydroxypropanoate <= (E)-caffeoyl-CoA + H2O
- Rhea 62424: (E)-caffeoyl-CoA + H2O = 3-hydroxy-3-(3,4-dihydroxyphenyl)propanoyl-CoA
- ModelSEED rxn41227: 3-(3,4-dihydroxyphenyl)-3-hydroxypropanoate = H2O + Caffeoyl-CoA
